Pathway: ubiquinone biosynthesis
Organism: Proteus mirabilis (strain HI4320)

Class: Cofactor biosynthesis

Member: Chorismate pyruvate-lyase, gene ubiC (PMI2753), UniProt B4EYR7, EC 4.1.3.40
  chorismate = 4-hydroxybenzoate + pyruvate [RHEA:16505]
  Location: Cytoplasm
  Function: Removes the pyruvyl group from chorismate, with concomitant aromatization of the ring, to provide 4-hydroxybenzoate (4HB) for the ubiquinone pathway.
  Evidence for the pathway: by sequence model
Member: 3-octaprenyl-4-hydroxybenzoate carboxy-lyase, gene ubiD (PMI3546), UniProt B4EWD9, EC 4.1.1.98
  a 4-hydroxy-3-(all-trans-polyprenyl)benzoate + H(+) = a 2-(all-trans-polyprenyl)phenol + CO2 [RHEA:41680]
  Cofactors: prenylated FMN, Mn(2+)
  Location: Cell membrane; Peripheral membrane protein
  Evidence for the pathway: by sequence model
Member: Ubiquinone/menaquinone biosynthesis C-methyltransferase UbiE, gene ubiE (PMI3536), UniProt B4EWC9, EC 2.1.1.163, 2.1.1.201
  a 2-demethylmenaquinol + S-adenosyl-L-methionine = a menaquinol + S-adenosyl-L-homocysteine + H(+) [RHEA:42640]
  a 2-methoxy-6-(all-trans-polyprenyl)benzene-1,4-diol + S-adenosyl-L-methionine = a 5-methoxy-2-methyl-3-(all-trans-polyprenyl)benzene-1,4-diol + S-adenosyl-L-homocysteine + H(+) [RHEA:28286]
  Evidence for the pathway: by sequence model
Member: Ubiquinone biosynthesis O-methyltransferase, gene ubiG (PMI1733), UniProt B4EZ30, EC 2.1.1.222, 2.1.1.64
  a 3-demethylubiquinol + S-adenosyl-L-methionine = a ubiquinol + S-adenosyl-L-homocysteine + H(+) [RHEA:44380]
  a 3-(all-trans-polyprenyl)benzene-1,2-diol + S-adenosyl-L-methionine = a 2-methoxy-6-(all-trans-polyprenyl)phenol + S-adenosyl-L-homocysteine + H(+) [RHEA:31411]
  Function: O-methyltransferase that catalyzes the 2 O-methylation steps in the ubiquinone biosynthetic pathway.
  Evidence for the pathway: by sequence model
